2 reactions in ModelSEED biochemistry, ordered through shared intermediates.

1. rxn14163 | trans,trans-farnesyl-diphosphate diphosphate-lyase [cyclizing, (+)-Valencene-forming] | Farnesyldiphosphate => PPi + (+)-Valencene | EC 4.2.3.73
2. rxn16724 | (2E,6E)-farnesyl-diphosphate diphosphate-lyase (7-epi-alpha-selinene-forming) | Farnesyldiphosphate => PPi + 7-epi-alpha-Selinene | EC 4.2.3.86

These steps belong to the MetaCyc pathway valencene and 7-epi-α-selinene biosynthesis.
Classes: Sesquiterpenoid Biosynthesis; Terpenoid Biosynthesis; Secondary Metabolite Biosynthesis